4-nonylphenol
Pseudopleuronectes americanus, Comparative Toxicogenomics Database, MeSH C041594

4-nonylphenol affects the expression of mRNA:
- AK2, APOA1, C3, C9, COX2, CP, EPN1, RDH5, RPS27A, RPS3, RPS6, SERPINA1, SERPINC1, SLC2A2, SRP72 (PMID 15792627)

4-nonylphenol results in increased expression of mRNA:
- C8B, CTSL, FKBP2 (PMID 15792627)

4-nonylphenol results in increased expression of protein:
- CYP3A (PMID 15792627)
